Automatic matches of the figure's words to Homo sapiens gene names (unchecked): MAPK11, MAPK8, MAPK3, MAPK14, MAPK12, MAPK13, MAPK9, MAPK10, MAPK1, SMPD1

Caption: Model for P2X7 receptor-induced signaling pathway involved in MV shedding. On stimulation with ATP or the selective agonist BzATP, P2X7 receptor activates P38 cascade through src-kinase-mediated phosphorylation. In turn, P38 triggers different pathways, among which PM pore formation (a), and mobilization of A-SMase from luminal lysosomal compartment to plasma membrane outer leaflet (b) where the enzyme alters membrane structure/fluidity leading to plasma membrane blebbing and shedding. Shed MVs carry IL-1β, present A-SMase and high levels of PS on their membrane outer leaflet. From Bianco et al. ()
Paper: Microglial Microvesicle Secretion and Intercellular Signaling. Elena Turola, et al. Front Physiol. 2012;3:149. PMC3357554, Figure 2
Pathway figure: P2X7 receptor-induced signaling pathway involved in MV shedding
